MNXR97126: Diacylglycerol phosphate kinase (homo sapiens, C18:2,C16:0)

Reaction: Diacylglycerol (homo sapiens, C18:2, C16:0) + ATP = Phosphatidic acid (homo sapiens, C18:2, C16:0) + ADP
Not balanced or not checked.
Compounds:
- Diacylglycerol (homo sapiens, C18:2, C16:0) (MNXM146268; biggM:dag_hs_18_2_16_0)
- ATP (MNXM3; chebi:30616), C10H12N5O13P3, charge -4, SMILES NC1=NC=NC2=C1N=CN2[C@@H]1O[C@H](COP(=O)([O-])OP(=O)([O-])OP(=O)([O-])[O-])[C@@H](O)[C@H]1O
- Phosphatidic acid (homo sapiens, C18:2, C16:0) (MNXM147273; biggM:pa_hs_18_2_16_0)
- ADP (MNXM40333; chebi:456216), C10H12N5O10P2, charge -3, SMILES NC1=NC=NC2=C1N=CN2[C@@H]1O[C@H](COP(=O)([O-])OP(=O)([O-])[O-])[C@@H](O)[C@H]1O

The same reaction in each source database:
- BiGG DAGK_hs_18_2_16_0 (Diacylglycerol phosphate kinase (homo sapiens, C18:2,C16:0)): ADP C10H12N5O10P2 + H+ + Phosphatidic acid (homo sapiens, C18:2, C16:0) = ATP C10H12N5O13P3 + Diacylglycerol (homo sapiens, C18:2, C16:0)
